# PTPN21
Organism: Homo sapiens
Identifier: Q16825
Protein name: Tyrosine-protein phosphatase non-receptor type 21

Regulation collected from pathway and interaction resources:
SRC (Proto-oncogene tyrosine-protein kinase Src) acts on PTPN21 [HINT, HPRD, PhosphoPoint; PMID 15143158, 38416831, 7519780]
BMX (Cytoplasmic tyrosine-protein kinase BMX) acts on PTPN21 [HINT, HPRD, HuRI, Lit-BM-17, PhosphoPoint; PMID 11013262]
TEC (Tyrosine-protein kinase Tec) acts on PTPN21 [HPRD, PhosphoPoint; PMID 11013262]
AR (Androgen receptor) regulates transcription of PTPN21 [HTRIdb; PMID 20610535]
Binding partners, no direction known: KIF1C [HINT, HPRD, Lit-BM-17; PMID 31217419, 9685376]

Intercellular roles and location: intracellular, intracellular intercellular related, transmembrane